Pathway: Chemical carcinogenesis - receptor activation - Homo sapiens (human)
KEGG pathway hsa05207
Organism: Homo sapiens (human) (Eukaryotes > Animals > Mammals > Primates)
Class: Human Diseases > Cancer: overview

Carcinogenesis is a multistage process that consists of initiation, promotion, and progression stages. Chemicals or environmental factors may act at any of these stages to induce and/or enhance the carcinogenic process. Based on their mode-of-action, carcinogens can be classified as genotoxic or non-genotoxic. Genotoxic agent begins their action at the deoxyribonucleic acid (DNA) level, causing DNA damage through several mechanisms. Non-genotoxic carcinogens are chemicals that cause the development of tumors through multiple non-genotoxic events and epigenetic alterations without direct interaction with DNA. One non-genotoxic mechanism involves receptor activation. Biological mechanisms involving receptor activation fall into two broad categories: (i) those that involve cell surface receptors and some intracellular receptors that activate signal transduction pathways, resulting in biological responses, including gene transcription, and (ii) those that involve intracellular receptors that translocate into the nucleus and act as transcription factors regulating gene expression. Both classes of receptors can be involved in mechanisms of carcinogenesis.

Interactions and regulation
- Nicotine activates CHRNA7/CHRFAM7A, CHRNA4/CHRNB2, CHRNA3/CHRNB4 and CHRNA3/CHRNB2.
- CHRNA4/CHRNB2 activates JAK2.
- JAK2 activates STAT3.
- STAT3 induces expression of IKBKE and CCND1.
- CHRNA7/CHRFAM7A activates ARRB1/ARRB2 and JAK2.
- ARRB1/ARRB2 activates SRC.
- SRC activates RAF1.
- RAF1 activates RB1.
- RB1 has lost its interaction with E2F1.
- E2F1 induces expression of BIRC5, XIAP, CDC6 and CDC25A.
- 4-(N-Nitrosomethylamino)-1-(3-pyridyl)-1-butanone activates CHRNA7/CHRFAM7A, CHRNA4/CHRNB2, CHRNA3/CHRNB4 and CHRNA3/CHRNB2.
- N'-Nitrosonornicotine activates CHRNA7/CHRFAM7A, CHRNA4/CHRNB2, CHRNA3/CHRNB4 and CHRNA3/CHRNB2.
- Calcium cation activates PIK3CA group (PIK3CA, PIK3CB, PIK3CD, PIK3R1, PIK3R2, PIK3R3, P3R3URF-PIK3R3) and HRAS/KRAS/NRAS.
- PIK3CA group activates Phosphatidylinositol-3,4,5-trisphosphate.
- Phosphatidylinositol-3,4,5-trisphosphate activates AKT3/AKT1/AKT2.
- AKT3/AKT1/AKT2 activates MTOR, NFKB1/RELA and BIRC5.
- HRAS/KRAS/NRAS activates RAF1.
- RAF1 activates MAP2K1/MAP2K2 by phosphorylation.
- MAP2K1/MAP2K2 activates MAPK1/MAPK3 by phosphorylation.
- MAPK1/MAPK3 activates FOS, JUN, MYC and BCL2.
- Serotonin indirectly activates PRKCA/PRKCB/PRKCG.
- PRKCA/PRKCB/PRKCG activates RAF1.
- Bombesin indirectly activates PRKCA/PRKCB/PRKCG.
- L-Adrenaline activates ADRB1/ADRB2/ADRB3.
- ADRB1/ADRB2/ADRB3 activates GNAS and GNAI1/GNAI2/GNAI3.
- GNAI1/GNAI2/GNAI3 activates PIK3CA group.
- AKT3/AKT1/AKT2 inhibits BAD by phosphorylation.
- GNAS activates ADCY1 group (ADCY1, ADCY2, ADCY3, ADCY5, ADCY6, ADCY7, ADCY8, ADCY9, ADCY4).
- ADCY1 group activates 3',5'-Cyclic AMP.
- 3',5'-Cyclic AMP activates PRKACA/PRKACB/PRKACG.
- PRKACA/PRKACB/PRKACG activates CREB3 group (CREB3, CREB1, ATF2, ATF6B, CREB3L4, ATF4, CREB3L2, CREB3L3, CREB3L1, CREB5) by phosphorylation.
- L-Noradrenaline activates ADRB1/ADRB2/ADRB3.
- Nicotine activates ADRB1/ADRB2/ADRB3 and CHRNA9.
- CHRNA9 activates PIK3CA group.
- PIK3CA group activates RPS6KA6 group (RPS6KA6, RPS6KA1, RPS6KA2, RPS6KA3).
- AKT3/AKT1/AKT2 activates ESR1/ESR2 by phosphorylation.
- RPS6KA6 group activates ESR1/ESR2.
- 4-(N-Nitrosomethylamino)-1-(3-pyridyl)-1-butanone activates ADRB1/ADRB2/ADRB3 and CHRNA9.
- Bisphenol A activates ESR1/ESR2.
- ESR1/ESR2 activates SRC.
- SRC activates HRAS/KRAS/NRAS.
- MAPK1/MAPK3 activates ESR1/ESR2 by phosphorylation.
- Estradiol-17beta activates ESR1/ESR2.
- Bisphenol A activates EGFR.
- EGFR activates GRB2.
- GRB2 activates SOS1/SOS2.
- SOS1/SOS2 activates HRAS/KRAS/NRAS.
- The complex of FOS/JUN/VDR + ESR1/ESR2 induces expression of CHRNA9 and CCND3.
- Arsenite/Sodium arsenite activates EGFR.
- EGFR activates PIK3CA group.
- AKT3/AKT1/AKT2 indirectly activates MTOR.
- MTOR inhibits EIF4EBP1 by phosphorylation.
- MTOR activates RPS6KB1/RPS6KB2 by phosphorylation.
- Progesterone activates PAQR7/PAQR5/PAQR8, PGR and AR.
- PAQR7/PAQR5/PAQR8 activates PIK3CA group.
- Medroxyprogesterone acetate activates PAQR7/PAQR5/PAQR8, the complex of PGR + SRC, PGR and AR.
- The complex of PGR + SRC activates PIK3CA group and GRB2.
- MIR141 inhibits STAT5A/STAT5B.
- MIR29A group (MIR29A, MIR29B1, MIR29B2, MIR29C) inhibits KLF4.
- PGR induces expression of CCND1, TNFSF11, STAT5A/STAT5B, BCL6, KLF5, KLF4, WNT1, NOTCH2 and JAG1.
- PGR represses expression of MIR141 and MIR29A group.
- ESR1/ESR2 induces expression of EGF, FGF3 group (FGF3, FGF4, FGF5, FGF6, FGF7, FGF8, FGF9, FGF10, FGF20, FGF22, FGF18, FGF17, FGF16) and DLL3/DLL1/DLL4.
- AR represses expression of MIRLET7A1 group (MIRLET7A1, MIRLET7A2, MIRLET7A3, MIRLET7B, MIRLET7C, MIRLET7D, MIRLET7E, MIRLET7F1, MIRLET7F2, MIRLET7G, MIRLET7I, MIR98).
- 2,3,7,8-Tetrachlorodibenzodioxin activates AHR.
- Benzo[a]pyrene activates AHR.
- Hexachlorobenzene activates AHR.
- 3,3',4,4',5-Pentachlorobiphenyl activates AHR.
- DDT activates NR1I3.
- The complex of AHR + ARNT induces expression of CYP1A1, CYP1B1, EPHX1 group (EPHX1, EPHX2, EPHX4, EPHX3), GSTO2 group (GSTO2, GSTA5, GSTT4, GSTA1, GSTA2, GSTA3, GSTA4, GSTM1, GSTM2, GSTM3, GSTM4, GSTM5, GSTT1, GSTT2, MGST1, MGST2, MGST3, GSTT2B, GSTO1), UGT2B11 group (UGT2B11, UGT2A1, UGT2B28, UGT1A10, UGT1A8, UGT1A7, UGT1A6, UGT1A5, UGT1A9, UGT1A4, UGT1A1, UGT1A3, UGT2A2, UGT2B4, UGT2B7, UGT2B10, UGT2B15, UGT2B17, UGT2A3) and CYP2B6.
- Bis(2-ethylhexyl)phthalate activates PPARA.
- Di(2-ethylhexyl) adipate activates PPARA.
- Nafenopin activates PPARA.
- Clofibrate activates PPARA.
- Phenobarbital activates NR1I3.
- Gemfibrozil activates PPARA.
- Trichloroacetate activates PPARA.
- The complex of NR1I3 + RXRA/RXRB/RXRG induces expression of CYP2B6, CYP3A4 and CYP1A1/CYP1A2.
- PPARA binds RXRA/RXRB/RXRG.

Genes
- AKT3 (10000): AKT serine/threonine kinase 3 [K04456; EC 2.7.11.1]
- CREB3 (10488): cAMP responsive element binding protein 3 [K09048]
- DLL3 (10683): delta like canonical Notch ligand 3 [K06051]
- ADCY1 (107): adenylate cyclase 1 [K08041; EC 4.6.1.1]
- UGT2B11 (10720): UDP glucuronosyltransferase family 2 member B11 [K00699; EC 2.4.1.17]
- PTGES3 (10728): prostaglandin E synthase 3 [K15730; EC 5.3.99.3]
- ADCY2 (108): adenylate cyclase 2 [K08042; EC 4.6.1.1]
- ADCY3 (109): adenylate cyclase 3 [K08043; EC 4.6.1.1]
- UGT2A1 (10941): UDP glucuronosyltransferase family 2 member A1 complex locus [K00699; EC 2.4.1.17]
- P3R3URF-PIK3R3 (110117499): P3R3URF-PIK3R3 readthrough [K02649]
- ADCY5 (111): adenylate cyclase 5 [K08045; EC 4.6.1.1]
- ADCY6 (112): adenylate cyclase 6 [K08046; EC 4.6.1.1]
- ADCY7 (113): adenylate cyclase 7 [K08047; EC 4.6.1.1]
- CHRNA3 (1136): cholinergic receptor nicotinic alpha 3 subunit [K04805]
- CHRNA4 (1137): cholinergic receptor nicotinic alpha 4 subunit [K04806]
- CHRNA7 (1139): cholinergic receptor nicotinic alpha 7 subunit [K04809]
- ADCY8 (114): adenylate cyclase 8 [K08048; EC 4.6.1.1]
- CHRNB2 (1141): cholinergic receptor nicotinic beta 2 subunit [K04813]
- CHRNB4 (1143): cholinergic receptor nicotinic beta 4 subunit [K04815]
- ADCY9 (115): adenylate cyclase 9 [K08049; EC 4.6.1.1]
- GSTO2 (119391): glutathione S-transferase omega 2 [K00799; EC 2.5.1.18]
- CREB1 (1385): cAMP responsive element binding protein 1 [K05870]
- ATF2 (1386): activating transcription factor 2 [K04450]
- ATF6B (1388): activating transcription factor 6 beta [K09049]
- CREB3L4 (148327): cAMP responsive element binding protein 3 like 4 [K09048]
- ADRB1 (153): adrenoceptor beta 1 [K04141]
- ADRB2 (154): adrenoceptor beta 2 [K04142]
- CYP1A1 (1543): cytochrome P450 family 1 subfamily A member 1 [K07408; EC 1.14.14.1]
- CYP1A2 (1544): cytochrome P450 family 1 subfamily A member 2 [K07409; EC 1.14.14.1]
- CYP1B1 (1545): cytochrome P450 family 1 subfamily B member 1 [K07410; EC 1.14.14.1]
- ADRB3 (155): adrenoceptor beta 3 [K04143]
- CYP2B6 (1555): cytochrome P450 family 2 subfamily B member 6 [K07412, K17709; EC 1.14.14.1, 1.14.14.-]
- CYP3A4 (1576): cytochrome P450 family 3 subfamily A member 4 [K07424, K17689; EC 1.14.14.1, 1.14.13.32, 1.14.14.55, 1.14.14.56, 1.14.14.57, 1.14.14.73, 1.14.14.-]
- PAQR7 (164091): progestin and adipoQ receptor family member 7 [K25039]
- JAG1 (182): jagged canonical Notch ligand 1 [K06052]
- E2F1 (1869): E2F transcription factor 1 [K17454]
- EGF (1950): epidermal growth factor [K04357]
- EGFR (1956): epidermal growth factor receptor [K04361; EC 2.7.10.1]
- AHR (196): aryl hydrocarbon receptor [K09093]
- ADCY4 (196883): adenylate cyclase 4 [K08044; EC 4.6.1.1]
- EIF4EBP1 (1978): eukaryotic translation initiation factor 4E binding protein 1 [K07205]
- EPHX1 (2052): epoxide hydrolase 1 [K01253; EC 3.3.2.9]
- EPHX2 (2053): epoxide hydrolase 2 [K08726; EC 3.3.2.10, 3.1.3.76]
- AKT1 (207): AKT serine/threonine kinase 1 [K04456; EC 2.7.11.1]
- AKT2 (208): AKT serine/threonine kinase 2 [K04456; EC 2.7.11.1]
- ESR1 (2099): estrogen receptor 1 [K08550]
- ESR2 (2100): estrogen receptor 2 [K08551]
- GSTA5 (221357): glutathione S-transferase alpha 5 [K00799; EC 2.5.1.18]
- FGF2 (2247): fibroblast growth factor 2 [K04358, K18497]
- FGF3 (2248): fibroblast growth factor 3 [K04358]
- FGF4 (2249): fibroblast growth factor 4 [K04358]
- FGF5 (2250): fibroblast growth factor 5 [K04358]
- FGF6 (2251): fibroblast growth factor 6 [K04358]
- FGF7 (2252): fibroblast growth factor 7 [K04358]
- FGF8 (2253): fibroblast growth factor 8 [K04358]
- FGF9 (2254): fibroblast growth factor 9 [K04358]
- FGF10 (2255): fibroblast growth factor 10 [K04358]
- FOS (2353): Fos proto-oncogene, AP-1 transcription factor subunit [K04379]
- KPNA6 (23633): karyopherin subunit alpha 6 [K15042]
- AIPL1 (23746): AIP like 1 HSP90 co-chaperone [K17767]
- MTOR (2475): mechanistic target of rapamycin kinase [K07203; EC 2.7.11.1]
- EPHX4 (253152): epoxide hydrolase 4 [K22369; EC 3.3.-.-]
- GSTT4 (25774): glutathione S-transferase theta 4 [K00799; EC 2.5.1.18]
- FGF20 (26281): fibroblast growth factor 20 [K04358]
- FGF22 (27006): fibroblast growth factor 22 [K04358]
- RPS6KA6 (27330): ribosomal protein S6 kinase A6 [K04373; EC 2.7.11.1]
- GNAI1 (2770): G protein subunit alpha i1 [K04630]
- GNAI2 (2771): G protein subunit alpha i2 [K04630]
- GNAI3 (2773): G protein subunit alpha i3 [K04630]
- GNAS (2778): GNAS complex locus [K04632]
- DLL1 (28514): delta like canonical Notch ligand 1 [K06051]
- GRB2 (2885): growth factor receptor bound protein 2 [K04364]
- GSTA1 (2938): glutathione S-transferase alpha 1 [K00799; EC 2.5.1.18]
- GSTA2 (2939): glutathione S-transferase alpha 2 [K00799; EC 2.5.1.18]
- GSTA3 (2940): glutathione S-transferase alpha 3 [K00799; EC 2.5.1.18]
- GSTA4 (2941): glutathione S-transferase alpha 4 [K00799; EC 2.5.1.18]
- GSTM1 (2944): glutathione S-transferase mu 1 [K00799; EC 2.5.1.18]
- GSTM2 (2946): glutathione S-transferase mu 2 [K00799; EC 2.5.1.18]
- GSTM3 (2947): glutathione S-transferase mu 3 [K00799; EC 2.5.1.18]
- GSTM4 (2948): glutathione S-transferase mu 4 [K00799; EC 2.5.1.18]
- GSTM5 (2949): glutathione S-transferase mu 5 [K00799; EC 2.5.1.18]
- GSTT1 (2952): glutathione S-transferase theta 1 [K00799; EC 2.5.1.18]
- GSTT2 (2953): glutathione S-transferase theta 2 (gene/pseudogene) [K00799; EC 2.5.1.18]
- HRAS (3265): HRas proto-oncogene, GTPase [K02833]
- XIAP (331): X-linked inhibitor of apoptosis [K04725; EC 2.3.2.27]
- BIRC5 (332): baculoviral IAP repeat containing 5 [K08731]
- HSP90AA1 (3320): heat shock protein 90 alpha family class A member 1 [K04079]
- HSP90AB1 (3326): heat shock protein 90 alpha family class B member 1 [K04079]
- AR (367): androgen receptor [K08557]
- JAK2 (3717): Janus kinase 2 [K04447; EC 2.7.10.2]
- JUN (3725): Jun proto-oncogene, AP-1 transcription factor subunit [K04448]
- KPNA1 (3836): karyopherin subunit alpha 1 [K23940]
- KPNB1 (3837): karyopherin subunit beta 1 [K14293]
- KPNA2 (3838): karyopherin subunit alpha 2 [K15043]
- KPNA3 (3839): karyopherin subunit alpha 3 [K23583]
- KPNA4 (3840): karyopherin subunit alpha 4 [K23583]
- KPNA5 (3841): karyopherin subunit alpha 5 [K15042]
- KRAS (3845): KRAS proto-oncogene, GTPase [K07827]
- KPNA7 (402569): karyopherin subunit alpha 7 [K15043]
- ARNT (405): aryl hydrocarbon receptor nuclear translocator [K09097]
- MIRLET7A1 (406881): microRNA let-7a-1 [K16980]
- MIRLET7A2 (406882): microRNA let-7a-2 [K16980]
- MIRLET7A3 (406883): microRNA let-7a-3 [K16980]
- MIRLET7B (406884): microRNA let-7b [K16980]
- MIRLET7C (406885): microRNA let-7c [K16980]
- MIRLET7D (406886): microRNA let-7d [K16980]
- MIRLET7E (406887): microRNA let-7e [K16980]
- MIRLET7F1 (406888): microRNA let-7f-1 [K16980]
- MIRLET7F2 (406889): microRNA let-7f-2 [K16980]
- MIRLET7G (406890): microRNA let-7g [K16980]
- MIRLET7I (406891): microRNA let-7i [K16980]
- MIR141 (406933): microRNA 141 [K17018]
- MIR29A (407021): microRNA 29a [K16995]
- MIR29B1 (407024): microRNA 29b-1 [K16995]
- MIR29B2 (407025): microRNA 29b-2 [K16995]
- MIR29C (407026): microRNA 29c [K16995]
- MIR98 (407054): microRNA 98 [K16980]
- ARRB1 (408): arrestin beta 1 [K04439]
- ARRB2 (409): arrestin beta 2 [K04439]
- MGST1 (4257): microsomal glutathione S-transferase 1 [K00799; EC 2.5.1.18]
- MGST2 (4258): microsomal glutathione S-transferase 2 [K00799; EC 2.5.1.18]
- MGST3 (4259): microsomal glutathione S-transferase 3 [K00799; EC 2.5.1.18]
- MYC (4609): MYC proto-oncogene, bHLH transcription factor [K04377]
- ATF4 (468): activating transcription factor 4 [K04374]
- NFKB1 (4790): nuclear factor kappa B subunit 1 [K02580]
- NOTCH2 (4853): notch receptor 2 [K20994]
- NRAS (4893): NRAS proto-oncogene, GTPase [K07828]
- PGR (5241): progesterone receptor [K08556]
- PIK3CA (5290): phosphatidylinositol-4,5-bisphosphate 3-kinase catalytic subunit alpha [K00922; EC 2.7.1.153]
- PIK3CB (5291): phosphatidylinositol-4,5-bisphosphate 3-kinase catalytic subunit beta [K00922; EC 2.7.1.153]
- PIK3CD (5293): phosphatidylinositol-4,5-bisphosphate 3-kinase catalytic subunit delta [K00922; EC 2.7.1.153]
- PIK3R1 (5295): phosphoinositide-3-kinase regulatory subunit 1 [K02649]
- PIK3R2 (5296): phosphoinositide-3-kinase regulatory subunit 2 [K02649]
- UGT2B28 (54490): UDP glucuronosyltransferase family 2 member B28 [K00699; EC 2.4.1.17]
- DLL4 (54567): delta like canonical Notch ligand 4 [K06051]
- UGT1A10 (54575): UDP glucuronosyltransferase family 1 member A10 [K00699; EC 2.4.1.17]
- UGT1A8 (54576): UDP glucuronosyltransferase family 1 member A8 [K00699; EC 2.4.1.17]
- UGT1A7 (54577): UDP glucuronosyltransferase family 1 member A7 [K00699; EC 2.4.1.17]
- UGT1A6 (54578): UDP glucuronosyltransferase family 1 member A6 [K00699; EC 2.4.1.17]
- UGT1A5 (54579): UDP glucuronosyltransferase family 1 member A5 [K00699; EC 2.4.1.17]
- UGT1A9 (54600): UDP glucuronosyltransferase family 1 member A9 [K00699; EC 2.4.1.17]
- PPARA (5465): peroxisome proliferator activated receptor alpha [K07294]
- UGT1A4 (54657): UDP glucuronosyltransferase family 1 member A4 [K00699; EC 2.4.1.17]
- UGT1A1 (54658): UDP glucuronosyltransferase family 1 member A1 [K00699; EC 2.4.1.17]
- UGT1A3 (54659): UDP glucuronosyltransferase family 1 member A3 [K00699; EC 2.4.1.17]
- PAQR5 (54852): progestin and adipoQ receptor family member 5 [K25041]
- CHRNA9 (55584): cholinergic receptor nicotinic alpha 9 subunit [K04810]
- PRKACA (5566): protein kinase cAMP-activated catalytic subunit alpha [K04345; EC 2.7.11.11]
- PRKACB (5567): protein kinase cAMP-activated catalytic subunit beta [K04345; EC 2.7.11.11]
- PRKACG (5568): protein kinase cAMP-activated catalytic subunit gamma [K04345; EC 2.7.11.11]
- PRKCA (5578): protein kinase C alpha [K02677; EC 2.7.11.13]
- PRKCB (5579): protein kinase C beta [K02677, K19662; EC 2.7.11.13, 2.7.11.13]
- PRKCG (5582): protein kinase C gamma [K02677, K19663; EC 2.7.11.13, 2.7.11.13]
- MAPK1 (5594): mitogen-activated protein kinase 1 [K04371; EC 2.7.11.24]
- MAPK3 (5595): mitogen-activated protein kinase 3 [K04371; EC 2.7.11.24]
- MAP2K1 (5604): mitogen-activated protein kinase kinase 1 [K04368; EC 2.7.12.2]
- MAP2K2 (5605): mitogen-activated protein kinase kinase 2 [K04369; EC 2.7.12.2]
- BAD (572): BCL2 associated agonist of cell death [K02158]
- UGT2A2 (574537): UDP glucuronosyltransferase family 2 member A2 [K00699; EC 2.4.1.17]
- RAF1 (5894): Raf-1 proto-oncogene, serine/threonine kinase [K04366; EC 2.7.11.1]
- RB1 (5925): RB transcriptional corepressor 1 [K06618]
- CCND1 (595): cyclin D1 [K04503]
- BCL2 (596): BCL2 apoptosis regulator [K02161]
- RELA (5970): RELA proto-oncogene, NF-kB subunit [K04735]
- BCL6 (604): BCL6 transcription repressor [K15618]
- RPS6KA1 (6195): ribosomal protein S6 kinase A1 [K04373; EC 2.7.11.1]
- RPS6KA2 (6196): ribosomal protein S6 kinase A2 [K04373; EC 2.7.11.1]
- RPS6KA3 (6197): ribosomal protein S6 kinase A3 [K04373; EC 2.7.11.1]
- RPS6KB1 (6198): ribosomal protein S6 kinase B1 [K04688; EC 2.7.11.1]
- RPS6KB2 (6199): ribosomal protein S6 kinase B2 [K04688; EC 2.7.11.1]
- RXRA (6256): retinoid X receptor alpha [K08524]
- RXRB (6257): retinoid X receptor beta [K08525]
- RXRG (6258): retinoid X receptor gamma [K08526]
- CREB3L2 (64764): cAMP responsive element binding protein 3 like 2 [K09048]
- GSTT2B (653689): glutathione S-transferase theta 2B [K00799; EC 2.5.1.18]
- SOS1 (6654): SOS Ras/Rac guanine nucleotide exchange factor 1 [K03099]
- SOS2 (6655): SOS Ras/Rho guanine nucleotide exchange factor 2 [K03099]
- SRC (6714): SRC proto-oncogene, non-receptor tyrosine kinase [K05704; EC 2.7.10.2]
- STAT3 (6774): signal transducer and activator of transcription 3 [K04692]
- STAT5A (6776): signal transducer and activator of transcription 5A [K11223]
- STAT5B (6777): signal transducer and activator of transcription 5B [K11224]
- KLF5 (688): KLF transcription factor 5 [K09206]
- HSP90B1 (7184): heat shock protein 90 beta family member 1 [K09487]
- UGT2B4 (7363): UDP glucuronosyltransferase family 2 member B4 [K00699; EC 2.4.1.17]
- UGT2B7 (7364): UDP glucuronosyltransferase family 2 member B7 [K00699; EC 2.4.1.17]
- UGT2B10 (7365): UDP glucuronosyltransferase family 2 member B10 [K00699; EC 2.4.1.17]
- UGT2B15 (7366): UDP glucuronosyltransferase family 2 member B15 [K00699; EC 2.4.1.17]
- UGT2B17 (7367): UDP glucuronosyltransferase family 2 member B17 [K00699; EC 2.4.1.17]
- VDR (7421): vitamin D receptor [K08539]
- VEGFA (7422): vascular endothelial growth factor A [K05448]
- WNT1 (7471): Wnt family member 1 [K03209]
- CACNA1A (773): calcium voltage-gated channel subunit alpha1 A [K04344]
- CACNA1B (774): calcium voltage-gated channel subunit alpha1 B [K04849]
- CACNA1C (775): calcium voltage-gated channel subunit alpha1 C [K04850]
- CACNA1D (776): calcium voltage-gated channel subunit alpha1 D [K04851]
- CACNA1F (778): calcium voltage-gated channel subunit alpha1 F [K04853]
- CACNA1S (779): calcium voltage-gated channel subunit alpha1 S [K04857]
- UGT2A3 (79799): UDP glucuronosyltransferase family 2 member A3 [K00699; EC 2.4.1.17]
- EPHX3 (79852): epoxide hydrolase 3 [K22368; EC 3.3.2.10]
- CREB3L3 (84699): cAMP responsive element binding protein 3 like 3 [K09048]
- PIK3R3 (8503): phosphoinositide-3-kinase regulatory subunit 3 [K02649]
- PAQR8 (85315): progestin and adipoQ receptor family member 8 [K25040]
- TNFSF11 (8600): TNF superfamily member 11 [K05473]
- FGF18 (8817): fibroblast growth factor 18 [K04358]
- FGF17 (8822): fibroblast growth factor 17 [K04358]
- FGF16 (8823): fibroblast growth factor 16 [K04358]
- CCND3 (896): cyclin D3 [K10152]
- CHRFAM7A (89832): CHRNA7 (exons 5-10) and FAM7A (exons A-E) fusion [K04809]
- AIP (9049): AHR interacting HSP90 co-chaperone [K17767]
- CREB3L1 (90993): cAMP responsive element binding protein 3 like 1 [K09048]
- KLF4 (9314): KLF transcription factor 4 [K17846]
- GSTO1 (9446): glutathione S-transferase omega 1 [K00799; EC 2.5.1.18]
- CREB5 (9586): cAMP responsive element binding protein 5 [K09047]
- IKBKE (9641): inhibitor of nuclear factor kappa B kinase subunit epsilon [K07211; EC 2.7.11.10]
- CDC6 (990): cell division cycle 6 [K02213]
- CDC25A (993): cell division cycle 25A [K06645; EC 3.1.3.48]
- NR1I3 (9970): nuclear receptor subfamily 1 group I member 3 [K08541]

Compounds on the reference map, across all species
Calcium cation; Progesterone; L-Noradrenaline; 3',5'-Cyclic AMP; Nicotine; Serotonin; L-Adrenaline; Estradiol-17beta; Bis(2-ethylhexyl)phthalate; DDT; Phosphatidylinositol-3,4,5-trisphosphate; Arsenite; Trichloroethene; Clofibrate; Gemfibrozil; Phenobarbital; Benzo[a]pyrene; 2,3,7,8-Tetrachlorodibenzodioxin; Medroxyprogesterone acetate; Hexachlorobenzene; Trichloroacetate; Nafenopin; Sodium arsenite; Bisphenol A; Di(2-ethylhexyl) adipate; 3,3',4,4',5-Pentachlorobiphenyl; Bombesin; N'-Nitrosonornicotine; 4-(N-Nitrosomethylamino)-1-(3-pyridyl)-1-butanone

Network elements
- NNK/NNN to CHRNA7-E2F signaling pathway (N01337): (NNK,NNN) -> CHRNA7 -> ARRB1 -> SRC -> RAF1 -> RB1 // E2F1 => (BIRC5,XIAP,CDC6,CDC25A)
- NNK/NNN to PI3K signaling pathway (N01339): (NNK,NNN) -> CHRNA7 -> Ca2+ -> PI3K -> PIP3 -> AKT -> (MTOR,NFKB,BIRC5)
- NNK/NNN to Jak-STAT signaling pathway (N01341): (NNK,NNN) -> CHRNA7 -> JAK2 -> STAT3 => IKBKE
- Nicotine to Jak-STAT signaling pathway (N01342): Nicotine -> (CHRNA4+CHRNB2) -> JAK2 -> STAT3 => CCND1
- NNK/NNN to RAS-ERK signaling pathway (N01344): (NNK,NNN) -> CHRN -> Ca2+ -> RAS -> RAF -> MEK -> ERK -> (FOS,JUN,MYC,BCL2)
- Nicotine/NNK to cAMP signaling pathway (N01346): (Nicotine,NNK) -> ADRB2 -> GNAS -> ADCY -> cAMP -> PKA
- Nicotine/NNK to PI3K signaling pathway (N01348): (Nicotine,NNK) -> ADRB2 -> GNAI -> PI3K -> PIP3 -> AKT -| BAD
- NNK/NNN to PI3K signaling pathway (N01350): (NNK,NNN) -> CHRNA9 -> PI3K -> PIP3 -> AKT -> (ESR1/2,AP1) => (CHRNA9,CCND3)
- BPA to RAS-ERK signaling pathway (N01352): BPA -> ESR1/2 -> SRC -> RAS -> RAF -> MEK -> ERK
- E2 to RAS-ERK signaling pathway (N01353): E2 -> ESR1/2 -> SRC -> RAS -> RAF -> MEK -> ERK -> (ESR1/2,AP1) => CHRNA9
- BPA to RAS-ERK signaling pathway (N01354): BPA -> EGFR -> GRB2 -> SOS -> RAS -> RAF -> MEK -> ERK
- Arsenic to PI3K signaling pathway (N01355): Arsenic -> EGFR -> PI3K -> PIP3 -> AKT -> MTOR -> S6K
- P4/MPA to membrane-initiated progesterone signaling pathway (N01357): (P4,MPA) -> mPR -> PI3K -> PIP3 -> AKT
- P4/MPA to PR-PI3K signaling pathway (N01359): (P4,MPA) -> (PGR+SRC) -> PI3K -> PIP3 -> AKT
- P4/MPA to PR-RAS-ERK signaling pathway (N01361): (P4,MPA) -> (PGR+SRC) -> GRB2 -> SOS -> RAS -> RAF -> MEK -> ERK -> CCND1
- P4/MPA to nuclear-initiated progesterone signaling pathway (N01363): (P4,MPA) -> PGR => (WNT1,NOTCH2,JAG1)
- E2 to nuclear-initiated estrogen signaling pathway (N01364): E2 -> ESR1/2 => (EGF,FGF9,DLL)
- TCDD to Ahr signaling pathway (N01365): TCDD -> (AHR+ARNT) => (CYP1A1,CYP1B1,GST)
- BaP to Ahr signaling pathway (N01366): BaP -> (AHR+ARNT) => (CYP1A1,CYP1B1)
- PCB to Ahr signaling pathway (N01367): PCB -> (AHR+ARNT) => (CYP1A1,CYP1B1)
- HCB to Ahr signaling pathway (N01368): HCB -> (AHR+ARNT) => CYP1A1

Drugs
- Darolutamide (JAN/USAN/INN)

Related pathways
- Metabolism of xenobiotics by cytochrome P450; PPAR signaling pathway; MAPK signaling pathway; cAMP signaling pathway; mTOR signaling pathway; PI3K-Akt signaling pathway; VEGF signaling pathway; Estrogen signaling pathway; Chemical carcinogenesis - DNA adducts; MicroRNAs in cancer; Chemical carcinogenesis - reactive oxygen species

References
- Luch A. Nature and nurture - lessons from chemical carcinogenesis. Nat Rev Cancer 5:113-25 (2005) doi:10.1038/nrc1546
- Hernandez LG et al. Mechanisms of non-genotoxic carcinogens and importance of a weight of evidence approach. Mutat Res 682:94-109 (2009) doi:10.1016/j.mrrev.2009.07.002
- Wu CH et al. Nicotinic acetylcholine receptor-based blockade: applications of molecular targets for cancer therapy. Clin Cancer Res 17:3533-41 (2011) doi:10.1158/1078-0432.CCR-10-2434
- Schuller HM. Is cancer triggered by altered signalling of nicotinic acetylcholine receptors? Nat Rev Cancer 9:195-205 (2009) doi:10.1038/nrc2590
- Singh S et al. Nicotinic acetylcholine receptor signaling in tumor growth and metastasis. J Oncol 2011:456743 (2011) doi:10.1155/2011/456743
- Cheng WL et al. Nicotinic-nAChR signaling mediates drug resistance in lung cancer. J Cancer 11:1125-1140 (2020) doi:10.7150/jca.36359
- Grando SA. Connections of nicotine to cancer. Nat Rev Cancer 14:419-29 (2014) doi:10.1038/nrc3725
- Schaal C and Chellappan SP. Nicotine-mediated cell proliferation and tumor progression in smoking-related cancers. Mol Cancer Res 12:14-23 (2014) doi:10.1158/1541-7786.MCR-13-0541
- Improgo MR et al. Nicotinic acetylcholine receptor-mediated mechanisms in lung cancer. Biochem Pharmacol 82:1015-21 (2011) doi:10.1016/j.bcp.2011.05.020
- Egleton RD et al. Nicotinic acetylcholine receptors in cancer: multiple roles in proliferation and inhibition of apoptosis. Trends Pharmacol Sci 29:151-8 (2008) doi:10.1016/j.tips.2007.12.006
- Xue J et al. Mechanisms of Cancer Induction by Tobacco-Specific NNK and NNN. Cancers (Basel) 6:1138-56 (2014) doi:10.3390/cancers6021138
- Wen J et al. Lung carcinoma signaling pathways activated by smoking. Chin J Cancer 30:551-8 (2011) doi:10.5732/cjc.011.10059
- Gankhuyag N et al. The Role of Nitrosamine (NNK) in Breast Cancer Carcinogenesis. J Mammary Gland Biol Neoplasia 22:159-170 (2017) doi:10.1007/s10911-017-9381-z
- Guo J et al. IKBKE is induced by STAT3 and tobacco carcinogen and determines chemosensitivity in non-small cell lung cancer. Oncogene 32:151-9 (2013) doi:10.1038/onc.2012.39
- Chen RJ et al. Long-term nicotine exposure-induced chemoresistance is mediated by activation of Stat3 and downregulation of ERK1/2 via nAChR and beta-adrenoceptors in human bladder cancer cells. Toxicol Sci 115:118-30 (2010) doi:10.1093/toxsci/kfq028
- Lee CH et al. Crosstalk between nicotine and estrogen-induced estrogen receptor activation induces alpha9-nicotinic acetylcholine receptor expression in human breast cancer cells. Breast Cancer Res Treat 129:331-45 (2011) doi:10.1007/s10549-010-1209-0
- Yager JD and Davidson NE. Estrogen carcinogenesis in breast cancer. N Engl J Med 354:270-82 (2006) doi:10.1056/NEJMra050776
- Murata M and Kang JH. Bisphenol A (BPA) and cell signaling pathways. Biotechnol Adv 36:311-327 (2018) doi:10.1016/j.biotechadv.2017.12.002
- Wang Z et al. Low-Dose Bisphenol A Exposure: A Seemingly Instigating Carcinogenic Effect on Breast Cancer. Adv Sci (Weinh) 4:1600248 (2017) doi:10.1002/advs.201600248
- Sauer SJ et al. Bisphenol A activates EGFR and ERK promoting proliferation, tumor spheroid formation and resistance to EGFR pathway inhibition in estrogen receptor-negative inflammatory breast cancer cells. Carcinogenesis 38:252-260 (2017) doi:10.1093/carcin/bgx003
- Chen QY and Costa M. PI3K/Akt/mTOR Signaling Pathway and the Biphasic Effect of Arsenic in Carcinogenesis. Mol Pharmacol 94:784-792 (2018) doi:10.1124/mol.118.112268
- Pedroza DA et al. Classical and Non-Classical Progesterone Signaling in Breast Cancers. Cancers (Basel) 12:2440 (2020) doi:10.3390/cancers12092440
- Finlay-Schultz J and Sartorius CA. Steroid hormones, steroid receptors, and breast cancer stem cells. J Mammary Gland Biol Neoplasia 20:39-50 (2015) doi:10.1007/s10911-015-9340-5
- Valadez-Cosmes P et al. Membrane progesterone receptors in reproduction and cancer. Mol Cell Endocrinol 434:166-75 (2016) doi:10.1016/j.mce.2016.06.027
- Chen B et al. Involvement of the Estrogen and Progesterone Axis in Cancer Stemness: Elucidating Molecular Mechanisms and Clinical Significance. Front Oncol 10:1657 (2020) doi:10.3389/fonc.2020.01657
- Murray IA et al. Aryl hydrocarbon receptor ligands in cancer: friend and foe. Nat Rev Cancer 14:801-14 (2014) doi:10.1038/nrc3846
- Larigot L et al. AhR signaling pathways and regulatory functions. Biochim Open 7:1-9 (2018) doi:10.1016/j.biopen.2018.05.001
- Kawajiri K and Fujii-Kuriyama Y. The aryl hydrocarbon receptor: a multifunctional chemical sensor for host defense and homeostatic maintenance. Exp Anim 66:75-89 (2017) doi:10.1538/expanim.16-0092
- Hidaka T et al. Aryl Hydrocarbon Receptor Modulates Carcinogenesis and Maintenance of Skin Cancers. Front Med (Lausanne) 6:194 (2019) doi:10.3389/fmed.2019.00194
- Mandal PK. Dioxin: a review of its environmental effects and its aryl hydrocarbon receptor biology. J Comp Physiol B 175:221-30 (2005) doi:10.1007/s00360-005-0483-3
- Miret NV et al. Impact of endocrine disruptor hexachlorobenzene on the mammary gland and breast cancer: The story thus far. Environ Res 173:330-341 (2019) doi:10.1016/j.envres.2019.03.054
- Zarate LV et al. Angiogenesis signaling in breast cancer models is induced by hexachlorobenzene and chlorpyrifos, pesticide ligands of the aryl hydrocarbon receptor. Toxicol Appl Pharmacol 401:115093 (2020) doi:10.1016/j.taap.2020.115093
- L'Heritier F et al. Defining molecular sensors to assess long-term effects of pesticides on carcinogenesis. Int J Mol Sci 15:17148-61 (2014) doi:10.3390/ijms150917148
- Kitamura M and Kasai A. Cigarette smoke as a trigger for the dioxin receptor-mediated signaling pathway. Cancer Lett 252:184-94 (2007) doi:10.1016/j.canlet.2006.11.015
- Smith MT et al. Key Characteristics of Carcinogens as a Basis for Organizing Data on Mechanisms of Carcinogenesis. Environ Health Perspect 124:713-21 (2016) doi:10.1289/ehp.1509912
- Yoshinari K. Role of Nuclear Receptors PXR and CAR in Xenobiotic-Induced Hepatocyte Proliferation and Chemical Carcinogenesis. Biol Pharm Bull 42:1243-1252 (2019) doi:10.1248/bpb.b19-00267
- Yoo HS et al. The Contribution of Peroxisome Proliferator-Activated Receptor Alpha to the Relationship Between Toxicokinetics and Toxicodynamics of Trichloroethylene. Toxicol Sci 147:339-49 (2015) doi:10.1093/toxsci/kfv134
- Pyper SR et al. PPARalpha: energy combustion, hypolipidemia, inflammation and cancer. Nucl Recept Signal 8:e002 (2010) doi:10.1621/nrs.08002
- Guyton KZ et al. A reexamination of the PPAR-alpha activation mode of action as a basis for assessing human cancer risks of environmental contaminants. Environ Health Perspect 117:1664-72 (2009) doi:10.1289/ehp.0900758
